Cardioprotective Potential of Exogenous Ubiquitin
Cardioprotective Potential of Exogenous Ubiquitin. Suman Dalal, et al. Cardiovasc Drugs Ther. ;35(6):1227-1232. PMC9272944, F1

Schematic diagram illustrating the potential role of exogenous UB in ischemic heart disease (β-AR-stimulated and post-I/R injury). In cardiac myocytes, β-AR stimulation acting via adenylyl cyclase-dependent pathway increases extracellular levels of UB. UB/CXCR4 interaction may inhibit mitochondrial death pathway via the activation of PI3-kinase/Akt pathway, and influence fibroblast phenotype and function (fibrosis) and vascular remodeling. Exogenous UB may also influence the infarct healing process by decreasing the inflammatory response in the heart following myocardial I/R injury. Apoptotic pathway is represented by red color, while UB-mediated protective signaling pathways are represented by green color. ISO, isoproterenol; PI3-K, phosphatidylinositol 3-kinase.
